N-(oxo-5,6-dihydrophenanthridin-2-yl)-N,N-dimethylacetamide hydrochloride
Cavia porcellus, Comparative Toxicogenomics Database, MeSH C434926

Effects on cell and tissue processes:
- N-(oxo-5,6-dihydrophenanthridin-2-yl)-N,N-dimethylacetamide hydrochloride inhibits the reaction [Homocysteine inhibits the reaction [Acetylcholine inhibits the reaction [Phenylephrine results in increased vasoconstriction]]], in Pulmonary Artery (PMID 16621637)
- N-(oxo-5,6-dihydrophenanthridin-2-yl)-N,N-dimethylacetamide hydrochloride inhibits the reaction [Homocysteine promotes the reaction [Phenylephrine results in increased vasoconstriction]], in Pulmonary Artery (PMID 16621637)
